Curated chemical-gene interactions, Comparative Toxicogenomics Database
Organism: Sparus aurata

Effects on cell and tissue processes:
- [bisphenol A affects steroid biosynthetic process] which results in decreased abundance of the compound, in Plasma (PMID 31658598)

Compound: 11-ketotestosterone (MeSH C003600)
